Organism: Homo sapiens
Source: CancerGeneCensus, tumour types somatic

Members (2):
- NAB2, STAT6

Category: meningeal haemangiopericytoma;solitary fibrous tumour